Reaction: NADH + 2 H(+) + perillate = (4S)-perillyl aldehyde + NAD(+) + H2O
Mass and charge balanced.
Compounds:
- NADH (MNXM10; chebi:57945), C21H27N7O14P2, charge -2, SMILES NC(=O)C1=CN([C@@H]2O[C@H](COP(=O)([O-])OP(=O)([O-])OC[C@H]3O[C@@H](N4C=NC5=C4N=CN=C5N)[C@H](O)[C@@H]3O)[C@@H](O)[C@H]2O)C=CC1
- H(+) (MNXM1; mnx:PROTON), H, charge 1, SMILES [H+]
- perillate (MNXM2414; chebi:62641), C10H13O2, charge -1, SMILES C=C(C)C1CC=C(C(=O)[O-])CC1
- (4S)-perillyl aldehyde (MNXM2149; metacycM:CPD-20030), C10H14O, charge 0, SMILES C=C(C)[C@@H]1CC=C(C=O)CC1
- NAD(+) (MNXM8; chebi:57540), C21H26N7O14P2, charge -1, SMILES NC(=O)C1=CC=C[N+]([C@@H]2O[C@H](COP(=O)([O-])OP(=O)([O-])OC[C@H]3O[C@@H](N4C=NC5=C4N=CN=C5N)[C@H](O)[C@@H]3O)[C@@H](O)[C@H]2O)=C1
- H2O (WATER; mnx:WATER), H2O, charge 0, SMILES [H]O[H]

The same reaction in each source database:
- BiGG: 2 H+ + Nicotinamide adenine dinucleotide - reduced + Perillic acid = H2O H2O + Nicotinamide adenine dinucleotide + Perillyl aldehyde
- KEGG: Perillyl aldehyde + H2O + NAD+ <=> Perillic acid + NADH + H+
- MetaCyc: perillyl aldehyde + NAD+ + H2O => perillate + NADH + 2 H+
- Rhea: perillyl aldehyde + NAD(+) + H2O = perillate + NADH + 2 H(+)
- ModelSEED: H2O + NAD + Perillaldehyde = NADH + 2 H+ + Perillic acid
- VMH: Water + Nicotinamide adenine dinucleotide + perillyl aldehyde => 2 h + Nicotinamide adenine dinucleotide - reduced + Perillic acid

Names: Perillyl aldehyde:NAD+ oxidoreductase; Perillyl aldehyde:NAD+ oxidoreductase (m); aldehyde:NAD+ oxidoreductase; perillyl aldehyde dehydrogenase; Aldehyde:NAD+ oxidoreductase; R06366; aldehyde dehydrogenase (NAD(+))
EC numbers: 1.2.1.3 (aldehyde dehydrogenase (NAD(+)))
Source identifiers: BiGG PYLALDOX, BiGG PYLALDOXm, KEGG R06366, MetaCyc RXN-14280, Rhea 31299, ModelSEED rxn04234, VMH PYLALDOX, VMH PYLALDOXm
MetaNetX MNXR103375
